microRNA: hsa-miR-2278
Species: Homo sapiens
Database: miRTarBase
Content: experimentally tested microRNA to target interactions; genes are those of the organism named

Repressed targets with strong evidence (2):
- LATS2 (large tumor suppressor kinase 2): Luciferase reporter assay, qRT-PCR, Western blotting (site ACUUCACUUGAAAUUCUGCUCUU); PMID 33576454
- ASAP1-IT1 (ASAP1 intronic transcript 1): Luciferase reporter assay, qRT-PCR, Western blotting (site UGAUUCAGGAACUACUGCUCUU); PMID 33576454

Weak evidence from HITS-CLIP, PMID 19536157 (5):
AJAP1 ARHGAP32 MN1 NECAB3 ZNF35

Weak evidence from HITS-CLIP, PMID 23313552 (2):
EVC, TCTN2

Weak evidence from HITS-CLIP, PMID 23824327 (9):
- PAK3 (p21 (RAC1) activated kinase 3)
- PSMG1 (proteasome assembly chaperone 1)
- FAM199X (family with sequence similarity 199, X-linked)
- BNC2 (basonuclin zinc finger protein 2)
- ANKRD36 (ankyrin repeat domain 36)
- PDLIM3 (PDZ and LIM domain 3)
- EPCIP (exosomal polycystin 1 interacting protein)
- ENAH (ENAH actin regulator)
- TNFAIP3 (TNF alpha induced protein 3)

Weak evidence from HITS-CLIP, PMID 24906430 (2):
- ITGA11 (integrin subunit alpha 11)
- LY6G6E (lymphocyte antigen 6 family member G6E (pseudogene))

Weak evidence from HITS-CLIP, PMID 27418678 (2):
AFTPH, IL40

Weak evidence from PAR-CLIP, PMID 20371350 (11):
CBX6, EFNA3, ALKBH5, RACGAP1, DLC1, FZD9, FGF2, UBE2H, PLAGL2, ACVR2A, PLPBP

Weak evidence from PAR-CLIP, PMID 21572407 (12):
ATG14, GOSR1, GXYLT2, JARID2, MRPS10, OSCAR, PLPP3, PYURF, SIAH2, TPM3, ZBTB10, ZNF136

Weak evidence from PAR-CLIP, PMID 22012620 (3):
DGAT1 TAF1D TRIM71

Weak evidence from PAR-CLIP, PMID 22100165 (3):
- DMRT2 (doublesex and mab-3 related transcription factor 2)
- EXT1 (exostosin glycosyltransferase 1)
- FMNL3 (formin like 3)

Weak evidence from PAR-CLIP, PMID 23446348 (9):
PPIL1, RPL7, AXIN2, MSL1, KLHL15, ACTR2, DCAF10, TMEM167A, DIABLO

Weak evidence from PAR-CLIP, PMID 23592263 (34):
- ABHD14B (abhydrolase domain containing 14B)
- ABT1 (activator of basal transcription 1)
- ARMCX6 (armadillo repeat containing X-linked 6)
- B4GALT5 (beta-1,4-galactosyltransferase 5)
- CALR (calreticulin)
- CARD10 (caspase recruitment domain family member 10)
- CCL16 (C-C motif chemokine ligand 16)
- CLPSL1 (colipase like 1)
- DDA1 (DET1 and DDB1 associated 1)
- DNAH17 (dynein axonemal heavy chain 17)
- ENTHD1 (ENTH domain containing 1)
- ENTPD7 (ectonucleoside triphosphate diphosphohydrolase 7)
- FBLIM1 (filamin binding LIM protein 1)
- GNB1 (G protein subunit beta 1)
- HDGF (heparin binding growth factor)
- HPCAL1 (hippocalcin like 1)
- LDOC1 (LDOC1 regulator of NFKB signaling)
- MAP2K7 (mitogen-activated protein kinase kinase 7)
- P3H1 (prolyl 3-hydroxylase 1)
- PACSIN1 (protein kinase C and casein kinase substrate in neurons 1)
- POC1A (POC1 centriolar protein A)
- RHOA (ras homolog family member A)
- RTL8A (retrotransposon Gag like 8A)
- RTL8C (retrotransposon Gag like 8C)
- SH3BP4 (SH3 domain binding protein 4)
- SHISA6 (shisa family member 6)
- SLC71A2 (solute carrier family 71 member 2)
- SPINDOC (spindlin interactor and repressor of chromatin binding)
- SPOPL (speckle type BTB/POZ protein like)
- UBE2Q1 (ubiquitin conjugating enzyme E2 Q1)
- VPS4A (vacuolar protein sorting 4 homolog A)
- WIPF2 (WAS/WASL interacting protein family member 2)
- ZC3HAV1L (ZC3HAV1 like)
- ZNF449 (zinc finger protein 449)

Weak evidence from PAR-CLIP, PMID 24398324 (2):
NRAS, RPRD2

Weak evidence from PAR-CLIP, PMID 26701625 (25):
ATP8A2, BICDL1, COL1A1, DIAPH1, ELK4, EPN2, FIGNL1, GDI1, GPAT4, GRAMD1B, HDIP1, MECP2, MLLT1, MLX, OGDH, PDP1, PHACTR4, PISD, PLD3, PSMG4, PTPRJ, RAB5C, RNH1, SEC61A1, ZNF319

Weak evidence from PAR-CLIP, PMID 27292025 (5):
SPON2, RRP7A, PRR13, BCAS4, ATOH8
